TRNA-queuosine biosynthesis in Pseudomonas aeruginosa (strain LESB58)

Class: tRNA modification

Member: S-adenosylmethionine:tRNA ribosyltransferase-isomerase, gene queA (PLES_11501), UniProt B7UVU3, EC 2.4.99.17
  7-aminomethyl-7-carbaguanosine(34) in tRNA + S-adenosyl-L-methionine = epoxyqueuosine(34) in tRNA + adenine + L-methionine + 2 H(+) [RHEA:32155]
  Location: Cytoplasm
  Function: Transfers and isomerizes the ribose moiety from AdoMet to the 7-aminomethyl group of 7-deazaguanine (preQ1-tRNA) to give epoxyqueuosine (oQ-tRNA).
  Evidence for the pathway: by sequence model
Member: NADPH-dependent 7-cyano-7-deazaguanine reductase, gene queF (PLES_22661), UniProt B7UWN0, EC 1.7.1.13
  7-aminomethyl-7-carbaguanine + 2 NADP(+) = 7-cyano-7-carbaguanine + 2 NADPH + 3 H(+) [RHEA:13409]
  Location: Cytoplasm
  Evidence for the pathway: by sequence model
Member: Queuine tRNA-ribosyltransferase, gene tgt (PLES_11511), UniProt B7UVU4, EC 2.4.2.29
  7-aminomethyl-7-carbaguanine + guanosine(34) in tRNA = 7-aminomethyl-7-carbaguanosine(34) in tRNA + guanine [RHEA:24104]
  Cofactors: Zn(2+)
  Function: Catalyzes the base-exchange of a guanine (G) residue with the queuine precursor 7-aminomethyl-7-deazaguanine (PreQ1) at position 34 (anticodon wobble position) in tRNAs with GU(N) anticodons (tRNA-Asp, -Asn, -His and -Tyr). Catalysis occurs through a double-displacement mechanism. The nucleophile active site attacks the C1' of nucleotide 34 to detach the guanine base from the RNA, forming a covalent enzyme-RNA intermediate. The proton acceptor active site deprotonates the incoming PreQ1, allowing a nucleophilic attack on the C1' of the ribose to form the product. After dissociation, two additional enzymatic reactions on the tRNA convert PreQ1 to queuine (Q), resulting in the hypermodified nucleoside queuosine (7-(((4,5-cis-dihydroxy-2-cyclopenten-1-yl)amino)methyl)-7-deazaguanosine).
  Evidence for the pathway: by sequence model
